Pathway figure: Interplay Between Prostate Cancer Genomics, Metabolism, and the Epigenome: Perspectives and Future Prospects
Paper: The Interplay Between Prostate Cancer Genomics, Metabolism, and the Epigenome: Perspectives and Future Prospects. Reema Singh, et al. Front Oncol. 2021;11:704353. PMC8511631, F3

Caption: Crosstalk between metabolism and prostate cancer genomics. The hexosamine pathway catalyses the conversion of glucose and glutamine to provide a metabolite UDP-glucosamine (UDP-GlcNAc). The O-GlcNAc transferase (OGT) facilitates the N-acetylglucosamination (GlcNAcylation) or Glycation process. In addition, the Krebs cycle fuels metabolites private and citrate, which gets converted by acyl-COA synthetase and pyruvate dehydrogenase. Products from fatty acid oxidation, fatty Acyl CoA, inhibit the activity of lysine acetyltransferases (KAT). KAT reactions also release CoA-SH, which acts as an inhibitor. B-Hydroxybutyrate, a ketone from FA, and lactate, a by-product of glycolysis, have been shown to inhibit lysine deacetylase (KDAC). Amino acid metabolism and TCA cycle fuels in methionine and ATP, respectively, and synthesizes S-adenosylmethionine (SAM). Histone methyl transferases and DNA methyl transferases catalyse SAM to S-adenosylhomocysteine (SAH), which in turn can inhibit DNMTs and HMTs. TCA cycle intermediates, succinate, fumarate, α-ketoglutarate (α-KG), and 2-hydroxyglutarate (2-HG) acts as inhibitors of TET demethylases and Jumonji-C (JMJC) domain-containing histone demethylases (JHDMs). The figure has been adapted and modified from the review ().
